A KEGG ortholog group

[Pathways]
* p53 signaling pathway (map04115)
* MicroRNAs in cancer (map05206)

[Diseases]
* Retinoblastoma (H01513)
* Bone marrow failure syndrome (H02529)

[Functional classification]
* KEGG Orthology (KO) > Brite Hierarchies > Protein families: genetic information processing > Ubiquitin system
* Ubiquitin system > Ubiquitin ligases (E3) > Single Ring-finger type E3 > MDM2/MDM4 proteins

Name of this ortholog: protein Mdm4
KEGG ortholog K10127
Symbol: MDM4, MDMX

[Genes in model organisms]
* Homo sapiens (human): MDM4
* Mus musculus (house mouse): Mdm4
* Rattus norvegicus (rat): Mdm4
* Danio rerio (zebrafish): mdm4

[References]
* Chen L et al. ATM and Chk2-dependent phosphorylation of MDMX contribute to p53 activation after DNA damage. EMBO J 24:3411-22 (2005) doi:10.1038/sj.emboj.7600812
* Jin Y et al. 14-3-3gamma binds to MDMX that is phosphorylated by UV-activated Chk1, resulting in p53 activation. EMBO J 25:1207-18 (2006) doi:10.1038/sj.emboj.7601010
